# Polyporus sclerotium (JP19)
KEGG drug D06763
Also called: Powdered polyporus sclerotium (JP19)

Properties
Source: Polyporus umbellatus
Component: Ergosterol, Biotin, 2-Hydroxytetracosanoic acid, Ergosterol derivative, Alpha-hydroxyteracosanoic acid, Polysaccharide, Polyporusterone, Ergosta-4,6,8(14),22-tetraen-3-one, Glucan

Efficacy
Diuretic

Classification
Therapeutic category of drugs in Japan > 5  Crude drugs and Chinese medicine formulations > 51  Crude drugs > 510  Crude drugs > 5100  Crude drugs
Risk category of Japanese OTC drugs > Second-class OTC drugs > Crude drugs > Polyporus sclerotium
Risk category of Japanese OTC drugs > Third-class OTC drugs > Crude drugs > Polyporus sclerotium
Traditional Chinese Medicine in Japan > Crude drugs > Drugs for dampness > Diuretic drugs
Crude drugs > Fungi > Basidiomycetes
Drugs listed in the Japanese Pharmacopoeia > Crude drugs

Comment
Polyporaceae (Polypore) Polyporus sclerotium
Major component: Ergosterol
Therapeutic category: 5100
Product: D06763<JP>

Cross-references
PubChem: 47208414
